Silver
organism not stated, Comparative Toxicogenomics Database, MeSH D012834

Silver results in increased expression of mRNA:
- GADD45A (PMID 28568508)

Silver results in increased expression of protein:
- GADD45A (PMID 27601426)

Silver analog results in increased expression of:
- NOS2 (PMID 24188929)

Interactions in context:
- Silver promotes the reaction [MAP2K1 protein results in increased phosphorylation of MAPK1 protein] (PMID 24717435)
- PRKCZ protein results in decreased susceptibility to Silver (PMID 21611810)
- SLC31A1 protein results in increased transport of Silver (PMID 22670529)

Effects on cell and tissue processes:
- Silver analog results in increased apoptotic process, in Myocytes, Smooth Muscle (PMID 24188929)
- Silver analog results in decreased cell population proliferation, in Myocytes, Smooth Muscle (PMID 24188929)
